Pathway figure: Hippo Pathway and its canonical upstream regulators
Paper: Hippo Signaling: Emerging Pathway in Stress-Related Psychiatric Disorders?. Jens Stepan, et al. Front Psychiatry. 2018;9:715. PMC6309125, F1
Text mining of the figure suggests these Homo sapiens genes: FAT1, RASSF5, FAT2, FAT3, FAT4, RASSF4, RASSF2, RASSF1, RASSF6, FJX1, FRMD6, AJUBA, MOB1A, SAV1, MOB1B, MST1, TEAD1, TEAD2, TEAD4, TEAD3

Caption: The Hippo Pathway and its canonical upstream regulators. The translocation of YAP and TAZ and respective translational effects of the Hippo pathway are omitted when these two factors are phosphorylated due to LAST1/2 and MST1/2 activity. Both components can be affected independently via a wide range of canonical upsream regulators. Being retained in the cytoplasm YAP and TAZ are ubiquitinated and degraded. ADHD, attention deficit hyperactivity disorder. LATS 1/2, large tumor suppressor kinase 1/2; MOB1A/MOB1B, Mps one binder kinase activator 1A/1B; MST1/2, macrophage-stimulating protein 1/2; SAV1, salvador family WW domain containing protein 1 (protein WW45); TAZ, transcriptional co-activator with PDZ-binding motif; TEAD1-4, TEA domain transcription factors 1-4; YAP, yes-associated protein.
